Reaction: Glyoxylate + NADPH <-> NADP+ + Glycolate (SABIO-RK)

Homo sapiens: aldehyde reductase (EC 1.1.1.21).
  Glyoxylate + NADPH => NADP+ + Glycolate; rate law Sequential ordered Bi Bi; recombinant; pH 7, 25 °C; kcat 1.183 s^-1, concentration(NADPH) 0.0001 M, Km(Glyoxylate) 0.00106 M, kcat/Km(Glyoxylate) 1117 M^-1 s^-1